A lipid-related gene of Saccharomyces cerevisiae S288c (LIPID MAPS Proteome Database).

EC Number: 3.2.1.58
KEGG pathways: Starch and sucrose metabolism
GO function: glucan exo-1,3-beta-glucosidase activity (IDA)
GO process: carbohydrate metabolic process (IEA); fungal-type cell wall organization (IC)
GO component: anchored component of membrane (IEA); fungal-type cell wall (IDA); plasma membrane (IEA)
Domains: Glyco_hydro_5; Glyco_hydro_5_CS; Glycoside hydrolase superfamily; Glycoside hydrolase, catalytic domain

Name of this entry: EXG2, Exg2p (Saccharomyces cerevisiae S288c).